Reaction: acryloyl-CoA (MNXM1364005) + Reduced 2,6-Dichlorophenolindophenol (MNXM3706) = propanoyl-CoA (MNXM1364266) + 2,6-dichloroindophenol (MNXM4271)
Mass and charge balanced.

The same reaction in each source database:
- SABIO-RK: Propanoyl-CoA + 2,6-Dichloroindophenol = Acryloyl-CoA + Reduced 2,6-dichlorophenolindophenol

Names: short-chain acyl-CoA dehydrogenase
EC numbers: 1.3.8.1 (short-chain acyl-CoA dehydrogenase)
Source identifiers: SABIO-RK 11491
MetaNetX MNXR130543
